Escherichia_coli_MG1655_HMOs (BioModels MODEL2405300001): Reactions with no subsystem (part 2 of 5)
Organism: Escherichia coli
668 reactions and 482 genes.

reaction | equation | compartment | EC | gene rule | PMID
Ribonucleoside-triphosphate reductase (ATP) (flavodoxin) | ATP + Flavodoxin (reduced) - obsolete => DATP + Flavodoxin (oxidized) - obsolete + H2O | cytosol | - | NP_415210.1 or (NP_415210.1 and NP_418659.1) or (NP_417371.1 and NP_418659.1) or (NP_415210.1 and NP_418658.1 and NP_418659.1) or (NP_417371.1 and NP_418658.1 and NP_418659.1) or (NP_415210.1 and NP_418359.1 and NP_418658.1 and NP_418659.1) or (NP_417371.1 and NP_418359.1 and NP_418658.1 and NP_418659.1) | -
DATP amine hydrolysis (spontaneous) | DATP + H2O + H+ => DITP(4-) + Ammonium | cytosol | - | none (spontaneous) | -
Nucleoside triphosphate pyrophosphorylase (datp) | DATP + H2O => DAMP + H+ + Diphosphate | cytosol | 3.6.1.19, 3.6.1.9 | NP_416379.1 or NP_417261.1 | -
Flavodoxin reductase (NADPH) | Flavodoxin (oxidized) - obsolete + H+ + Nicotinamide adenine dinucleotide phosphate - reduced => Flavodoxin (reduced) - obsolete + Nicotinamide adenine dinucleotide phosphate | cytosol | 1.19.1.1 | NP_415210.1 or NP_417371.1 or (NP_415210.1 and NP_418359.1) or (NP_417371.1 and NP_418359.1) | -
Ribonucleoside-triphosphate reductase (GTP) (flavodoxin) | Flavodoxin (reduced) - obsolete + GTP => DGTP + Flavodoxin (oxidized) - obsolete + H2O | cytosol | - | NP_415210.1 or (NP_415210.1 and NP_418659.1) or (NP_417371.1 and NP_418659.1) or (NP_415210.1 and NP_418658.1 and NP_418659.1) or (NP_417371.1 and NP_418658.1 and NP_418659.1) or (NP_415210.1 and NP_418359.1 and NP_418658.1 and NP_418659.1) or (NP_417371.1 and NP_418359.1 and NP_418658.1 and NP_418659.1) | -
Ribonucleoside-triphosphate reductase (CTP) (flavodoxin) | CTP + Flavodoxin (reduced) - obsolete => DCTP + Flavodoxin (oxidized) - obsolete + H2O | cytosol | - | NP_415210.1 or (NP_415210.1 and NP_418659.1) or (NP_417371.1 and NP_418659.1) or (NP_415210.1 and NP_418658.1 and NP_418659.1) or (NP_417371.1 and NP_418658.1 and NP_418659.1) or (NP_415210.1 and NP_418359.1 and NP_418658.1 and NP_418659.1) or (NP_417371.1 and NP_418359.1 and NP_418658.1 and NP_418659.1) | -
Ribonucleoside-triphosphate reductase (UTP) (flavodoxin) | Flavodoxin (reduced) - obsolete + UTP => DUTP + Flavodoxin (oxidized) - obsolete + H2O | cytosol | - | NP_415210.1 or (NP_415210.1 and NP_418659.1) or (NP_417371.1 and NP_418659.1) or (NP_415210.1 and NP_418658.1 and NP_418659.1) or (NP_417371.1 and NP_418658.1 and NP_418659.1) or (NP_415210.1 and NP_418359.1 and NP_418658.1 and NP_418659.1) or (NP_417371.1 and NP_418359.1 and NP_418658.1 and NP_418659.1) | -
Pyruvate oxidase | H2O + Pyruvate + Ubiquinone-8 => Acetate + CO2 + Ubiquinol-8 | cytosol | - | NP_415392.1 | -
Biotin synthase (ala-L producing) | L-Cysteine + Dethiobiotin <=> L-Alanine + Biotin + 2 H+ | cytosol | - | - | -
Cysteine desulfurase | L-Cysteine <=> L-Alanine + Sulfur | cytosol | - | YP_026169.1 | -
Biotin synthase | Dethiobiotin + 2 Sulfur <=> Biotin + Hydrogen sulfide | cytosol | 2.8.1.6 | - | -
Biotin synthase | S-Adenosyl-L-methionine + Dethiobiotin + Sulfur => Biotin + 5'-Deoxyadenosine + H+ + L-Methionine | cytosol | 2.8.1.6 | NP_415296.1 | -
5'-deoxyadenosine nuclosidase | 5'-Deoxyadenosine + H2O => 5'-deoxyribose + Adenine | cytosol | - | NP_414701.1 | -
Methionine racemase | L-Methionine <=> D-Methionine | cytosol | - | - | -
D Amino acid dehydrogenase  D met | Flavin adenine dinucleotide oxidized + H2O + D-Methionine => 2-keto-4-methylthiobutyrate + Flavin adenine dinucleotide reduced + Ammonium | cytosol | - | - | -
Phosphonoaldehyde dehydrogenase   NADH | Nicotinamide adenine dinucleotide - reduced + O2 + Phosphonoacetaldehyde <=> H2O + Nicotinamide adenine dinucleotide + Phosphonoacetate | cytosol | - | - | -
Phosphonoacetate hydrolase | H2O + Phosphonoacetate => Acetate + Phosphate | cytosol | - | NP_418532.1 | -
Aminoacetaldehyde oxidation | Aminoacetaldehyde + H2O + Nicotinamide adenine dinucleotide <=> Glycine + 2 H+ + Nicotinamide adenine dinucleotide - reduced | cytosol | - | - | -
4-Hydroxy-L-threonine kinase | 4-Hydroxy-L-threonine + ATP => ADP + H+ + O-Phospho-4-hydroxy-L-threonine | cytosol | 2.7.1 | NP_414544.1 | -
Pyridoxine 5'-phosphate synthase | 1-deoxy-D-xylulose 5-phosphate + Nicotinamide adenine dinucleotide + O-Phospho-4-hydroxy-L-threonine => CO2 + 2 H2O + H+ + Nicotinamide adenine dinucleotide - reduced + Pyridoxine 5'-phosphate + Phosphate | cytosol | - | NP_417059.1 or (NP_414594.1 and NP_417059.1) | -
Aryl alcohol dehydrogenase | Nicotinamide adenine dinucleotide - reduced + Phenylacetaldehyde <=> Nicotinamide adenine dinucleotide + Phenylethyl alcohol | cytosol | - | - | -
Alpha-amylase | 1,4-alpha-D-glucan => Maltohexaose | cytosol | - | NP_416437.1 | -
Amylomaltase (maltohexaose) | Maltose + Maltohexaose => D-Glucose + Maltoheptaose | cytosol | 2.4.1.25 | NP_417875.1 | -
Aldose 1-epimerase (glucose) | D-Glucose (glc__bD_c) <=> D-Glucose (glc__D_c) | cytosol | - | NP_418315.3 | -
Xylose isomerase | D-Glucose <=> D-Fructose | cytosol | 5.3.1.5 | NP_418022.1 | -
Maltodextrin glucosidase (maltoheptaose) | H2O + Maltoheptaose => D-Glucose + Maltohexaose | cytosol | 3.2.1.20 | NP_414937.2 | -
Maltodextrin glucosidase (maltohexaose) | H2O + Maltohexaose => D-Glucose + Maltopentaose | cytosol | 3.2.1.20 | NP_414937.2 | -
Amylomaltase (maltopentaose) | Maltose + Maltopentaose => D-Glucose + Maltohexaose | cytosol | 2.4.1.25 | NP_417875.1 | -
Maltodextrin phosphorylase (maltohexaose) | Maltohexaose + Phosphate <=> D-Glucose 1-phosphate + Maltopentaose | cytosol | 2.4.1.1 | YP_026218.1 | -
Glucose-1-phosphatase | D-Glucose 1-phosphate + H2O => D-Glucose + Phosphate | cytosol | 3.1.3.10 | NP_416796.2 or NP_418152.1 or NP_418321.4 | -
Maltodextrin phosphorylase (maltopentaose) | Maltopentaose + Phosphate <=> D-Glucose 1-phosphate + Maltotetraose | cytosol | 2.4.1.1 | YP_026218.1 | -
Maltodextrin phosphorylase (maltoheptaose) | Maltoheptaose + Phosphate <=> D-Glucose 1-phosphate + Maltohexaose | cytosol | 2.4.1.1 | YP_026218.1 | -
Amylomaltase (maltotetraose) | Maltose + Maltotetraose => D-Glucose + Maltopentaose | cytosol | 2.4.1.25 | NP_417875.1 | -
Maltodextrin glucosidase (maltopentaose) | H2O + Maltopentaose => D-Glucose + Maltotetraose | cytosol | 3.2.1.20, 3.2.1.74 | NP_414937.2 | -
Maltodextrin glucosidase (maltotetraose) | H2O + Maltotetraose => D-Glucose + Maltotriose | cytosol | - | NP_414937.2 | -
Amylomaltase (maltotriose) | Maltose + Maltotriose => D-Glucose + Maltotetraose | cytosol | 2.4.1.25 | NP_417875.1 | -
Maltodextrin glucosidase (maltotriose) | H2O + Maltotriose => D-Glucose + Maltose | cytosol | 3.2.1.20 | NP_414937.2 | -
MNXR86162 | Maltose + Phosphate => H2O + Maltose 6'-phosphate | cytosol | - | NP_417702.1 | -
Alpha-amylase (periplasm) | 1,4-alpha-D-glucan => Maltohexaose | periplasm | - | NP_418028.1 | -
Arbutin 6-phosphate glucohydrolase | Arbutin 6-phosphate + H2O => D-Glucose 6-phosphate + Hydroquinone | cytosol | 3.2.1.86 | NP_417196.1 or NP_417377.1 or NP_418177.1 | -
Fructoselysine phosphate deglycase | Fructoselysine Phosphate + H2O <=> D-Glucose 6-phosphate + L-Lysine | cytosol | - | NP_417830.4 | -
Glucose 6-phosphate dehydrogenase | D-Glucose 6-phosphate + Nicotinamide adenine dinucleotide phosphate <=> 6-phospho-D-glucono-1,5-lactone + H+ + Nicotinamide adenine dinucleotide phosphate - reduced | cytosol | 1.1.1.363, 1.1.1.49 | NP_416366.1 | -
Glucose-6-phosphate phosphatase | D-Glucose 6-phosphate + H2O => D-Glucose + Phosphate | cytosol | 3.1.3.58, 3.1.3.9 | NP_415343.1 or NP_416796.2 or YP_026267.1 | -
Glucose-6-phosphate isomerase | D-Glucose 6-phosphate <=> D-Fructose 6-phosphate | cytosol | 5.3.1.9 | NP_418449.1 | -
Fructose 6-phosphate aldolase | D-Fructose 6-phosphate <=> Dihydroxyacetone + Glyceraldehyde 3-phosphate | cytosol | 4.1.2 | NP_415346.4 or NP_418381.1 | -
Dihydroxyacetone phosphotransferase | Dihydroxyacetone + Phosphoenolpyruvate => Dihydroxyacetone phosphate + Pyruvate | cytosol | 2.7.1.121 | YP_026278.1 or (NP_416910.1 and NP_416911.1 and NP_417673.1) or (NP_415716.4 and NP_415717.1 and NP_415718.6 and NP_416910.1 and NP_416911.1) | -
Alkaline phosphatase | Dihydroxyacetone phosphate + H2O => Dihydroxyacetone + Phosphate | cytosol | 3.1.3.1, 3.1.3.2 | NP_416820.1 or NP_417175.1 | -
Glyceraldehyde-3-phosphate phosphatase | Glyceraldehyde 3-phosphate + H2O => D-Glyceraldehyde + Phosphate | cytosol | - | NP_416241.1 | -
Transketolase | Alpha-D-Ribose 5-phosphate + D-Xylulose 5-phosphate <=> Glyceraldehyde 3-phosphate + Sedoheptulose 7-phosphate | cytosol | 2.2.1.1 | NP_416960.1 or YP_026188.1 | -
Phosphofructokinase (s7p) | ATP + Sedoheptulose 7-phosphate => ADP + H+ + Sedoheptulose 1,7-bisphosphate | cytosol | 2.7.1.11 | NP_418351.1 | -
D-fructose 6-phosphate phosphatase | D-Fructose 6-phosphate + H2O => D-Fructose + Phosphate | cytosol | - | NP_415343.1 or NP_416796.2 or NP_417175.1 or NP_418152.1 or YP_026267.1 | -
Glutamine-fructose-6-phosphate transaminase | D-Fructose 6-phosphate + L-Glutamine => D-Glucosamine 6-phosphate + L-Glutamate | cytosol | 2.6.1.16 | NP_416922.1 or NP_418185.1 | -
Phosphofructokinase | ATP + D-Fructose 6-phosphate => ADP + D-Fructose 1,6-bisphosphate + H+ | cytosol | 2.7.1.11 | NP_416237.3 or NP_418351.1 | -
Fructose-bisphosphatase | D-Fructose 1,6-bisphosphate + H2O => D-Fructose 6-phosphate + Phosphate | cytosol | 3.1.3.11 | NP_417405.1 or NP_418152.1 or NP_418360.1 or NP_418653.1 | -
Alpha,alpha-trehalose-phosphate synthase (UDP-forming) | D-Glucose 6-phosphate + UDPglucose => H+ + Alpha,alpha'-Trehalose 6-phosphate + UDP | cytosol | 2.4.1.15 | NP_416410.1 | -
3-ketoacyl-CoA thiolase | 3-Oxohexanoyl-CoA + Coenzyme A => Acetyl-CoA + Butanoyl-CoA | cytosol | - | NP_416844.1 or YP_026272.1 | -
3-ketoacyl-CoA thiolase | 3-Oxohexadecanoyl-CoA + Coenzyme A => Acetyl-CoA + Tetradecanoyl-CoA (n-C14:0CoA) | cytosol | - | NP_416844.1 or YP_026272.1 | -
Acyl-CoA dehydrogenase (tetradecanoyl-CoA) | Nicotinamide adenine dinucleotide + Tetradecanoyl-CoA (n-C14:0CoA) <=> H+ + Nicotinamide adenine dinucleotide - reduced + Trans-Tetradec-2-enoyl-CoA | cytosol | 1.3.99.3 | NP_414756.2 | -
3-cis-2-trans-enoyl-CoA isomerase | Tetradecenoyl-CoA (n-C14:1CoA) <=> Trans-Tetradec-2-enoyl-CoA | cytosol | 5.3.3.8 | NP_418288.1 | -
Fatty-acid-CoA thioesterase (tetradecanoate) | H2O + Tetradecanoyl-CoA (n-C14:0CoA) => Coenzyme A + H+ + Tetradecanoate (n-C14:0) | cytosol | 3.1.2.2 | NP_414986.1 or NP_415769.1 | -
3-ketoacyl-CoA thiolase | 3-Oxodecanoyl-CoA + Coenzyme A => Acetyl-CoA + Octanoyl-CoA (n-C8:0CoA) | cytosol | - | NP_416844.1 or YP_026272.1 | -
3-ketoacyl-CoA thiolase | 3-Oxotetradecanoyl-CoA + Coenzyme A => Acetyl-CoA + Dodecanoyl-CoA (n-C12:0CoA) | cytosol | - | NP_416844.1 or YP_026272.1 | -
Acyl-CoA dehydrogenase (dodecanoyl-CoA) | Dodecanoyl-CoA (n-C12:0CoA) + Nicotinamide adenine dinucleotide => Trans-Dodec-2-enoyl-CoA + H+ + Nicotinamide adenine dinucleotide - reduced | cytosol | - | NP_414756.2 | -
Fatty-acid-CoA thioesterase (dodecanoate) | Dodecanoyl-CoA (n-C12:0CoA) + H2O => Coenzyme A + Dodecanoate (n-C12:0) + H+ | cytosol | 3.1.2.2 | NP_414986.1 | -
Acyl-CoA dehydrogenase (octadecanoyl-CoA) | Flavin adenine dinucleotide oxidized + Stearoyl-CoA (n-C18:0CoA) <=> Flavin adenine dinucleotide reduced + Trans-Octadec-2-enoyl-CoA | cytosol | - | NP_414756.2 | -
3-cis-2-trans-enoyl-CoA isomerase | Octadecenoyl-CoA (n-C18:1CoA) <=> Trans-Octadec-2-enoyl-CoA | cytosol | 5.3.3.8 | NP_418288.1 | -
3-hydroxyacyl-CoA dehydratase (3-hydroxyoctadecanoyl-CoA) | (S)-3-Hydroxyoctadecanoyl-CoA <=> H2O + Trans-Octadec-2-enoyl-CoA | cytosol | 4.2.1.134, 4.2.1.17 | NP_416843.1 or NP_418288.1 | -
R 3 Hydroxyacid Acyl CoA Synthetase  C101 | 3 Hydroxy 4Z decenic acid + ATP + Coenzyme A => 3 Hydroxy 4Z decenoyl CoA + AMP + Diphosphate | cytosol | - | - | -
3 hydroxyacyl Coa dehydratase   R  3 hydroxy  4Z  decenyl CoA | 3 Hydroxy 4Z decenoyl CoA <=> 2 trans 4 cis decadienoyl CoA + H2O | cytosol | - | - | -
2 4 dienoyl CoA reductase | 2 trans 4 cis decadienoyl CoA + H+ + Nicotinamide adenine dinucleotide phosphate - reduced => Trans-Dec-2-enoyl-CoA + Nicotinamide adenine dinucleotide phosphate | cytosol | - | NP_417552.1 | -
ACTD_1 | Diacetyl + Nicotinamide adenine dinucleotide - reduced + H+ => R Acetoin + Nicotinamide adenine dinucleotide | cytosol | - | NP_416641.1 | -
Acetoin dehydrogenase | R Acetoin + Coenzyme A + Nicotinamide adenine dinucleotide => Acetaldehyde + Acetyl-CoA + H+ + Nicotinamide adenine dinucleotide - reduced | cytosol | - | NP_415212.1 | -
MSADC | H+ + Malonate semialdehyde <=> Acetaldehyde + CO2 | cytosol | - | - | -
R R  butanediol dehydrogenase | R R 2 3 Butanediol + Nicotinamide adenine dinucleotide <=> R Acetoin + H+ + Nicotinamide adenine dinucleotide - reduced | cytosol | 1.1.1.4 | NP_416290.1 | -
Adentylate kinase (GTP) | AMP + GTP <=> ADP + GDP | cytosol | 2.7.4.10, 2.7.4.4 | NP_415007.1 | -
N-Acetyl-D-glucosamine(anhydrous)N-Acetylmuramyl-tetrapeptide amidase | N-Acetyl-D-glucosamine(anhydrous)N-Acetylmuramyl-tetrapeptide + H2O => L-alanine-D-glutamate-meso-2,6-diaminoheptanedioate-D-alanine + N-Acetyl-D-glucosamine(anhydrous)N-Acetylmuramic acid | cytosol | - | NP_414652.1 | -
Tetrapeptide L,D-carboxypeptidase | L-alanine-D-glutamate-meso-2,6-diaminoheptanedioate-D-alanine + H2O => L-alanine-D-glutamate-meso-2,6-diaminoheptanedioate + D-Alanine | cytosol | - | NP_415710.1 | -
L-alanyl-gamma-D-glutamyl-meso-diaminopimelate hydrolase | L-alanine-D-glutamate-meso-2,6-diaminoheptanedioate + H2O => Meso-2,6-Diaminoheptanedioate + L-alanine-D-glutamate | cytosol | - | NP_415842.2 | -
UDP-N-acetylmuramoyl-L-alanyl-D-glutamyl-meso-2,6-diaminopimelate synthetase | Meso-2,6-Diaminoheptanedioate + ATP + UDP-N-acetylmuramoyl-L-alanyl-D-glutamate => ADP + H+ + Phosphate + UDP-N-acetylmuramoyl-L-alanyl-D-gamma-glutamyl-meso-2,6-diaminopimelate | cytosol | 6.3.2.13 | NP_414627.1 | -
UDP-N-acetylmuramoyl-L-alanyl-D-glutamyl-meso-2,6-diaminopimeloyl-D-alanyl-D-alanine synthetase | D-Alanyl-D-alanine + ATP + UDP-N-acetylmuramoyl-L-alanyl-D-gamma-glutamyl-meso-2,6-diaminopimelate => ADP + H+ + Phosphate + UDP-N-acetylmuramoyl-L-alanyl-D-glutamyl-meso-2,6-diaminopimeloyl-D-alanyl-D-alanine | cytosol | 6.3.2.10 | NP_414628.1 | -
Phospho-N-acetylmuramoyl-pentapeptide-transferase (meso-2,6-diaminopimelate) | Undecaprenyl phosphate + UDP-N-acetylmuramoyl-L-alanyl-D-glutamyl-meso-2,6-diaminopimeloyl-D-alanyl-D-alanine => Undecaprenyl-diphospho-N-acetylmuramoyl-L-alanyl-D-glutamyl-meso-2,6-diaminopimeloyl-D-alanyl-D-alanine + UMP | cytosol | 2.7.8.13 | NP_414629.1 | -
L-alanyl-gamma-glutamate epimerase | L-alanine-D-glutamate <=> L-alanine-L-glutamate | cytosol | 5.1.1.20 | NP_415841.4 | -
L-alanyl-gamma-L-glutamate peptidase | L-alanine-L-glutamate + H2O => L-Alanine + L-Glutamate | cytosol | 3.4.13.18 | NP_414772.1 | -
UDP-N-acetylmuramate:L-alanyl-gamma-D-glutamyl-meso-diaminopimelate ligase | L-alanine-D-glutamate-meso-2,6-diaminoheptanedioate + ATP + UDP-N-acetylmuramate => ADP + H+ + Phosphate + UDP-N-acetylmuramoyl-L-alanyl-D-gamma-glutamyl-meso-2,6-diaminopimelate | cytosol | - | NP_418654.1 | -
D-Amino acid dehydrogenase | D-Alanine + Flavin adenine dinucleotide oxidized + H2O => Flavin adenine dinucleotide reduced + Ammonium + Pyruvate | cytosol | 1.4.99.1 | NP_415707.1 | -
UDP-N-acetylmuramate:L-alanyl-gamma-D-glutamyl-meso-diaminopimelate-D-alanine ligase | L-alanine-D-glutamate-meso-2,6-diaminoheptanedioate-D-alanine + ATP + UDP-N-acetylmuramate => ADP + H+ + Phosphate + UDP-N-acetylmuramoyl-L-alanyl-D-gamma-glutamyl-meso-2,6-diaminopimelate-D-alanine | cytosol | - | NP_418654.1 | -
UDP-N-acetylmuramoyl-L-alanyl-D-gamma-glutamyl-meso-2,6-diaminopimelate-D-alanine L,D-carboxypeptidase | H2O + UDP-N-acetylmuramoyl-L-alanyl-D-gamma-glutamyl-meso-2,6-diaminopimelate-D-alanine => D-Alanine + UDP-N-acetylmuramoyl-L-alanyl-D-gamma-glutamyl-meso-2,6-diaminopimelate | cytosol | - | NP_415710.1 | -
N-Acetyl-D-glucosamine(anhydrous)N-Acetylmuramyl beta -1,4-N-acetylglucosaminidase | N-Acetyl-D-glucosamine(anhydrous)N-Acetylmuramic acid + H2O => N-Acetyl-D-glucosamine + 1,6-anhydrous-N-Acetylmuramate | cytosol | - | NP_415625.1 | -
1,6-anhydrous-N-Acetylmuramate kinase | 1,6-anhydrous-N-Acetylmuramate + ATP + H2O => N-acetylmuramate 6-phosphate + ADP + H+ | cytosol | - | NP_416157.1 | -
N-Acetyl-D-glucosamine(anhydrous)N-Acetylmuramyl-tetrapeptide L,D-carboxypeptidase | N-Acetyl-D-glucosamine(anhydrous)N-Acetylmuramyl-tetrapeptide + H2O => D-Alanine + N-Acetyl-D-glucosamine(anhydrous)N-Acetylmuramyl-tripeptide | cytosol | - | NP_415710.1 | -
N-Acetyl-D-glucosamine(anhydrous)N-Acetylmuramyl-tripeptide amidase | N-Acetyl-D-glucosamine(anhydrous)N-Acetylmuramyl-tripeptide + H2O => L-alanine-D-glutamate-meso-2,6-diaminoheptanedioate + N-Acetyl-D-glucosamine(anhydrous)N-Acetylmuramic acid | cytosol | - | NP_414652.1 | -
N-Acetyl-D-glucosamine(anhydrous)N-Acetylmuramyl-tripeptide beta -1,4-N-acetylglucosaminidase | N-Acetyl-D-glucosamine(anhydrous)N-Acetylmuramyl-tripeptide + H2O => N-Acetyl-D-glucosamine + 1,6-anhydrous-N-Acetylmuramyl-tripeptide | cytosol | - | NP_415625.1 | -
Anhydrous-N-Acetylmuramyl-tripeptide amidase | 1,6-anhydrous-N-Acetylmuramyl-tripeptide + H2O => L-alanine-D-glutamate-meso-2,6-diaminoheptanedioate + 1,6-anhydrous-N-Acetylmuramate | cytosol | - | NP_414652.1 | -
N-Acetyl-D-glucosamine(anhydrous)N-Acetylmuramyl-tetrapeptide beta -1,4-N-acetylglucosaminidase | N-Acetyl-D-glucosamine(anhydrous)N-Acetylmuramyl-tetrapeptide + H2O => N-Acetyl-D-glucosamine + 1,6-anhydrous-N-Acetylmuramyl-tetrapeptide | cytosol | - | NP_415625.1 | -
Anhydrous-N-Acetylmuramyl-tetrapeptide amidase | 1,6-anhydrous-N-Acetylmuramyl-tetrapeptide + H2O => L-alanine-D-glutamate-meso-2,6-diaminoheptanedioate-D-alanine + 1,6-anhydrous-N-Acetylmuramate | cytosol | - | NP_414652.1 | -
Anhydrous-N-Acetylmuramyl-tetrapeptide L,D-carboxypeptidase | 1,6-anhydrous-N-Acetylmuramyl-tetrapeptide + H2O => D-Alanine + 1,6-anhydrous-N-Acetylmuramyl-tripeptide | cytosol | - | NP_415710.1 | -
Autoinducer-2 kinase | ATP + 4,5-dihydroxy-2,3-pentanedione => ADP + (4S)-4-hydroxy-5-phosphonooxypentane-2,3-dione + H+ | cytosol | - | NP_416028.3 | -
Phospho-AI-2 isomerase | (4S)-4-hydroxy-5-phosphonooxypentane-2,3-dione => 3-hydroxy-5-phosphonooxypentane-2,4-dione | cytosol | - | NP_416035.1 | -
3-hydroxy-2,4-pentadione 5-phosphate thiolase | Coenzyme A + 3-hydroxy-5-phosphonooxypentane-2,4-dione => Acetyl-CoA + Dihydroxyacetone phosphate | cytosol | - | NP_416034.1 | -
D-alanine-D-alanine dipeptidase | D-Alanyl-D-alanine + H2O => 2 D-Alanine | cytosol | 3.4.13.22 | NP_416005.1 | -
Aldose reductase (acetol) | Acetol cytosol + H+ + Nicotinamide adenine dinucleotide - reduced => (R)-Propane-1,2-diol + Nicotinamide adenine dinucleotide | cytosol | - | NP_418380.4 | -
R Propane 1 2 diol dehydratase | (R)-Propane-1,2-diol => H2O + Propanal | cytosol | - | - | -
Aldehyde dehydrogenase (propanal, NADP) | H2O + Nicotinamide adenine dinucleotide phosphate + Propanal => 2 H+ + Nicotinamide adenine dinucleotide phosphate - reduced + Propionate (n-C3:0) | cytosol | - | NP_417484.1 or NP_418045.4 or NP_418690.4 | -
Acetate-CoA ligase (ADP-forming) | ATP + Coenzyme A + Propionate (n-C3:0) => ADP + Phosphate + Propanoyl-CoA | cytosol | 6.2.1.13 | NP_414869.1 or NP_418493.1 | -
Propanoyl-CoA: succinate CoA-transferase | Propanoyl-CoA + Succinate => Propionate (n-C3:0) + Succinyl-CoA | cytosol | 2.8.3.1 | NP_417395.1 | -
Propionate kinase | ADP + Propanoyl phosphate <=> ATP + Propionate (n-C3:0) | cytosol | 2.7.2.15 | NP_416799.1 or NP_417585.2 | -
Methylmalonyl-CoA mutase | Succinyl-CoA => (S)-Methylmalonyl-CoA | cytosol | - | NP_417392.1 | -
3 oxoacid CoA transferase  Succinyl CoA dehydrocarnitine | 3 dehydrocarnitine + Succinyl-CoA => 3 dehydrocarnitine coenzyme A + Succinate | cytosol | - | - | -
Succinate dehydrogenase (irreversible) | Ubiquinone-8 + Succinate => Fumarate + Ubiquinol-8 | cytosol | - | (NP_415251.1 and NP_415252.1) or (NP_415250.1 and NP_415251.1 and NP_415252.1) or (NP_415249.1 and NP_415250.1 and NP_415251.1 and NP_415252.1) | -
L-aspartate oxidase | L-Aspartate + Fumarate => H+ + Iminoaspartate + Succinate | cytosol | 1.5.99 | NP_417069.1 | -
Fumarate reductase | Fumarate + Menaquinol 8 => Menaquinone 8 + Succinate | cytosol | - | (NP_418575.1 and NP_418577.1 and NP_418578.1) or (NP_418575.1 and NP_418576.1 and NP_418577.1 and NP_418578.1) | -
L-aspartate oxidase | L-Aspartate + Menaquinone 8 => H+ + Iminoaspartate + Menaquinol 8 | cytosol | - | NP_417069.1 | -
Quinol monooxygenase (menaquinol 8) | Menaquinol 8 + 2 O2 => 2 H+ + Menaquinone 8 + 2 Superoxide anion | cytosol | - | NP_417501.1 | -
Dihydroorotic acid (menaquinone-8) | (S)-Dihydroorotate + Menaquinone 8 => Menaquinol 8 + Orotate | cytosol | - | NP_415465.1 | -
Selenate reductase | Menaquinol 8 + Selenate => H2O + Menaquinone 8 + Selenite | cytosol | - | NP_417357.1 or (NP_416106.1 and NP_416107.1) or (NP_416104.1 and NP_416105.4 and NP_416107.1) or (NP_416104.1 and NP_416105.4 and NP_416106.1 and NP_416107.1) | -
Menaquinone:FAD oxidoreductase | Flavin adenine dinucleotide reduced + Menaquinone 8 => Flavin adenine dinucleotide oxidized + Menaquinol 8 | cytosol | - | NP_414584.1 or NP_416213.1 or (NP_414584.1 and NP_417250.4) | -
Glycerol-3-phosphate dehydrogenase (menaquinone-8) | Glycerol 3-phosphate + Menaquinone 8 => Dihydroxyacetone phosphate + Menaquinol 8 | cytosol | - | (NP_416744.1 and NP_416746.1) or (NP_416744.1 and NP_416745.1 and NP_416746.1) | -
Glycolate oxidase | Glycolate + Menaquinone 8 => Glyoxylate + Menaquinol 8 | cytosol | - | NP_416202.1 or (NP_417453.1 and YP_026190.1 and YP_026191.1) | -
L-Lactate dehydrogenase (menaquinone) | L-Lactate + Menaquinone 8 => Menaquinol 8 + Pyruvate | cytosol | 1.1.2.3 | NP_418062.1 or (NP_414840.1 and NP_414841.1 and NP_414842.4) | -
Malate dehydrogenase (menaquinone 8 as acceptor) | L-Malate + Menaquinone 8 => Menaquinol 8 + Oxaloacetate | cytosol | - | NP_416714.1 | -
NADH dehydrogenase (menaquinone-8 & 0 protons) | H+ + Menaquinone 8 + Nicotinamide adenine dinucleotide - reduced => Menaquinol 8 + Nicotinamide adenine dinucleotide | cytosol | - | NP_414588.1 or NP_415524.1 or NP_415627.1 or NP_418169.1 | -
NADPH Quinone Reductase (Menaquinone-8) | H+ + Menaquinone 8 + Nicotinamide adenine dinucleotide phosphate - reduced => Menaquinol 8 + Nicotinamide adenine dinucleotide phosphate | cytosol | - | NP_417354.1 or NP_417500.1 | -
Superoxide dismutase | 2 H+ + 2 Superoxide anion => Hydrogen peroxide + O2 | cytosol | 1.15.1.1 | NP_416173.1 or NP_418344.3 | -
Fumarate reductase | 2-Demethylmenaquinol 8 + Fumarate => 2-Demethylmenaquinone 8 + Succinate | cytosol | 1.3.99.1 | (NP_418575.1 and NP_418577.1 and NP_418578.1) or (NP_418575.1 and NP_418576.1 and NP_418577.1 and NP_418578.1) | -
S-adenosylmethione:2-demethylmenaquinone methyltransferase | 2-Demethylmenaquinone 8 + S-Adenosyl-L-methionine => S-Adenosyl-L-homocysteine + H+ + Menaquinone 8 | cytosol | - | NP_414746.1 or YP_026269.1 | -
Cytosine 5 methyltransferase | S-Adenosyl-L-methionine + Cytosine <=> 5-Methylcytosine + S-Adenosyl-L-homocysteine + H+ | cytosol | 2.1.1.37 | - | -
Glycerol-3-phosphate dehydrogenase (demethylmenaquinone-8) | 2-Demethylmenaquinone 8 + Glycerol 3-phosphate => 2-Demethylmenaquinol 8 + Dihydroxyacetone phosphate | cytosol | 1.1.99.5 | (NP_416744.1 and NP_416746.1) or (NP_416744.1 and NP_416745.1 and NP_416746.1) | -
S-adenosylmethione:2-demthylmenaquinole methyltransferase (menaquinone 8) | 2-Demethylmenaquinol 8 + S-Adenosyl-L-methionine => S-Adenosyl-L-homocysteine + H+ + Menaquinol 8 | cytosol | 2.1.1.163 | NP_417070.2 or YP_026269.1 | -
Glycolate oxidase | 2-Demethylmenaquinone 8 + Glycolate => 2-Demethylmenaquinol 8 + Glyoxylate | cytosol | - | NP_417453.1 and YP_026190.1 and YP_026191.1 | -
NADH dehydrogenase (demethylmenaquinone-8 & 0 protons) | 2-Demethylmenaquinone 8 + H+ + Nicotinamide adenine dinucleotide - reduced => 2-Demethylmenaquinol 8 + Nicotinamide adenine dinucleotide | cytosol | - | NP_414588.1 or NP_415524.1 or NP_415627.1 or NP_418169.1 | -
NADPH Quinone Reductase (2-Demethylmenaquinone-8) | 2-Demethylmenaquinone 8 + H+ + Nicotinamide adenine dinucleotide phosphate - reduced => 2-Demethylmenaquinol 8 + Nicotinamide adenine dinucleotide phosphate | cytosol | - | NP_417500.1 | -
Protoporphyrinogen oxidase (anaerobic) | 3 Fumarate + Protoporphyrinogen IX => Protoporphyrin + 3 Succinate | cytosol | 1.3.3.4 | NP_418292.1 | -
Amidase | Acetamide + H2O => Acetate + Ammonium | cytosol | 3.5.1.4 | NP_414754.1 | -
AMP deaminase | AMP + H2O => IMP + Ammonia | cytosol | - | NP_416988.1 | -
AMP nucleosidase | AMP + H2O => Adenine + Alpha-D-Ribose 5-phosphate | cytosol | 3.2.2.4 | NP_416489.1 | -
Phosphopentomutase | Alpha-D-Ribose 1-phosphate <=> Alpha-D-Ribose 5-phosphate | cytosol | 5.4.2.2, 5.4.2.7 | NP_417839.1 or NP_418800.1 | -
Phosphoribosylpyrophosphate synthetase | ATP + Alpha-D-Ribose 5-phosphate <=> AMP + H+ + 5-Phospho-alpha-D-ribose 1-diphosphate | cytosol | 2.7.6.1 | NP_415725.1 or NP_417872.2 | -
Pseudouridylate synthase | Alpha-D-Ribose 5-phosphate + Uracil => H2O + Pseudouridine 5 phosphate | cytosol | - | NP_417085.1 | -
YUMP synthetase | Alpha-D-Ribose 5-phosphate + Uracil <=> H2O + Pseudouridine 5 phosphate | cytosol | - | NP_416670.1 or NP_417635.1 or (NP_416688.1 and NP_418446.1) or (NP_416821.1 and NP_417635.1) | -
Ribose 5-phosphate phosphatase | H2O + Alpha-D-Ribose 5-phosphate => Phosphate + D-Ribose | cytosol | - | NP_415201.1 or NP_415343.1 or NP_416796.2 or NP_417175.1 or NP_418152.1 | -
Ribokinase | ATP + D-Ribose => ADP + H+ + Alpha-D-Ribose 5-phosphate | cytosol | 2.7.1.15 | NP_418208.1 | -
Ribose-5-phosphate isomerase | Alpha-D-Ribose 5-phosphate <=> D-Ribulose 5-phosphate | cytosol | 5.3.1.6 | NP_417389.1 or NP_418514.1 | -
Ribulose-5-Phosphate Phosphatase | H2O + D-Ribulose 5-phosphate => Phosphate + D-Ribulose | cytosol | - | NP_416796.2 | -
L-fucose isomerase | D Arabinose <=> D-Ribulose | cytosol | 5.3.1.3 | NP_417282.1 | -
Aminopeptidase (pro-gly) | H2O + L-Prolinylglycine => Glycine + L-Proline | cytosol | - | NP_414772.1 or NP_415452.1 or NP_417018.4 or NP_418681.1 | -
Proline dehydrogenase (q8) | L-Proline + Ubiquinone-8 => 1-Pyrroline-5-carboxylate + H+ + Ubiquinol-8 | cytosol | - | NP_415534.1 | -
Ap4A synthetase | 2 ATP + H+ => P1,P4-Bis(5'-adenosyl) tetraphosphate + Diphosphate | cytosol | 2.7.7 | NP_417366.1 or NP_418553.1 | -
L-arabinose isomerase | L-Arabinose <=> L-Ribulose | cytosol | 5.3.1.4, 5.3.1.5 | NP_414604.1 | -
L-aspartate oxidase | L-Aspartate + Ubiquinone-8 => H+ + Iminoaspartate + Ubiquinol-8 | cytosol | - | NP_417069.1 | -
Arsenate reductase | Arsenate + 2 Reduced glutathione + 2 H+ => Arsenite + Oxidized glutathione + H2O | cytosol | 1.20.4.1 | NP_416990.1 or (NP_415582.1 and NP_417960.1) | -